hsa-miR-5095
Homo sapiens, miRTarBase

Content: experimentally tested microRNA to target interactions; genes are those of the organism named

Weak evidence from HITS-CLIP, PMID 19536157 (7):
- ADAP2 (ArfGAP with dual PH domains 2)
- AKR7A2 (aldo-keto reductase family 7 member A2)
- BTBD9 (BTB domain containing 9)
- CDIPT (CDP-diacylglycerol--inositol 3-phosphatidyltransferase)
- DDX47 (DEAD-box helicase 47)
- LETM2 (leucine zipper and EF-hand containing transmembrane protein 2)
- NUP93 (nucleoporin 93)

Weak evidence from HITS-CLIP, PMID 21572407 (8):
TUBD1, DNAJC18, GMPS, C1RL, ESYT2, FPGS, PCNX2, TIPE1

Weak evidence from HITS-CLIP, PMID 23313552 (82):
PARD3, NSUN4, ZMAT3, MRI1, ZNF347, APEX2, RTN2, RBM41, POLM, SCNM1, ASB16, GPR137B, PTPN4, SLC2A11, GK5, PTGIS, LDHD, DDI2, PCP4L1, IFIT3, SPRING1, UBE2B, ZYG11A, TNFSF14, GTF2H3,
RRP7A, CXorf38, FOXRED2, ABHD18, ACOT9, ZNF446, MOGAT1, ANKS4B, CCDC198, CLPX, PRXL2A, MBD1, WFDC6, PTGFRN, AP3B2, ZNF665, ERVV-1, KIAA1549, GSR, SELENOI, PLAA, FKBP14, LIMD1, USP15, UACA,
TENT4B, SLC35F5, CCS, ORAI2, ADO, CACNG8, ZNF878, DNAJB4, ATP1B3, HS3ST1, ABCG8, TRAF3IP2, LRRD1, FANCA, NOL9, QNG1, OCIAD1, GTF2IRD2, ZNF426, FAAP24, SLC6A4, GTF2IRD2B, NAA40, LINC00598, MYO1F,
IRAK4, GABPB1, RNF34, FAM241A, ARGFX, SH3BP5, PNPLA3

Weak evidence from HITS-CLIP, PMID 23706177 (11):
FAM227A, ZNF431, ABI2, ZNF785, RAB11FIP1, WDR73, MUC20, N4BP2L2, ZNF852, RAB42, RMND1

Weak evidence from HITS-CLIP, PMID 23824327 (64):
BHMT2, CAPZA2, CBX5, CD99, CFAP298, CPT1A, CYP27C1, DENND5B, DPY19L4, DUXA, ERGIC1, FBXO48, GATAD1, GOLGA2, GRM6, GTF2H2, GTF2H2C, H2BC8, ICA1L, INTS7, KBTBD11, KPNA4, KREMEN1, LNPK, LRRC58,
MACC1, METTL21A, MTO1, NFRKB, NME6, NSMCE2, PCLAF, PKHD1, POC1A, POLR3F, POPDC2, PRKD2, PRKX, PRPF38A, RAB10, RANGAP1, RDH13, RNF14, RPL7L1, SIK2, SLC25A37, STAT3, STX7, TAS2R5, TCHP,
TLCD2, TMEM106B, TPST2, TTC38, WDR53, WNT2B, YIPF4, ZMYM4, ZNF207, ZNF382, ZNF417, ZNF454, ZNF48, ZNF621

Weak evidence from HITS-CLIP, PMID 24906430 (6):
- RNF149 (ring finger protein 149)
- ZKSCAN1 (zinc finger with KRAB and SCAN domains 1)
- MCTS1 (MCTS1 re-initiation and release factor)
- SLC60A2 (solute carrier family 60 member 2)
- TMOD3 (tropomodulin 3)
- RRP36 (ribosomal RNA processing 36)

Weak evidence from HITS-CLIP, PMID 27418678 (7):
- FDFT1 (farnesyl-diphosphate farnesyltransferase 1)
- MRPS10 (mitochondrial ribosomal protein S10)
- MPPE1 (metallophosphoesterase 1)
- DCPH1 (damage control phosphatase 1)
- SP2 (Sp2 transcription factor)
- ZNF257 (zinc finger protein 257)
- CYB5R4 (cytochrome b5 reductase 4)

Weak evidence from PAR-CLIP, PMID 20371350 (8):
- C3orf62 (chromosome 3 open reading frame 62)
- COX6B1 (cytochrome c oxidase subunit 6B1)
- LETMD1 (LETM1 domain containing 1)
- NPTXR (neuronal pentraxin receptor)
- NUFIP2 (nuclear FMR1 interacting protein 2)
- PRIM1 (DNA primase subunit 1)
- RAMAC (RNA guanine-7 methyltransferase activating subunit)
- SLC35D4 (solute carrier family 35 member D4)

Weak evidence from PAR-CLIP, PMID 21572407 (5):
F2RL3 HDDC2 KLHDC10 MASTL MYO1C

Weak evidence from PAR-CLIP, PMID 22012620 (19):
- CCDC174 (coiled-coil domain containing 174)
- DSN1 (DSN1 component of MIS12 kinetochore complex)
- FHDC1 (FH2 domain containing 1)
- HAUS3 (HAUS augmin like complex subunit 3)
- MIB1 (MIB E3 ubiquitin protein ligase 1)
- MLLT10 (MLLT10 histone lysine methyltransferase DOT1L cofactor)
- MPLKIP (M-phase specific PLK1 interacting protein)
- PIGV (phosphatidylinositol glycan anchor biosynthesis class V)
- SIGLEC10 (sialic acid binding Ig like lectin 10)
- SLC9A7 (solute carrier family 9 member A7)
- SURF6 (surfeit 6)
- TGFBR2 (transforming growth factor beta receptor 2)
- TM7SF3 (transmembrane 7 superfamily member 3)
- TMC7 (transmembrane channel like 7)
- TPM4 (tropomyosin 4)
- TRIM13 (tripartite motif containing 13)
- TXK (TXK tyrosine kinase)
- WDR97 (WD repeat domain 97)
- ZNF135 (zinc finger protein 135)

Weak evidence from PAR-CLIP, PMID 22100165 (1):
THUMPD3

Weak evidence from PAR-CLIP, PMID 23446348 (127):
- ABCB11 (ATP binding cassette subfamily B member 11)
- ABHD15 (abhydrolase domain containing 15)
- AHI1 (Abelson helper integration site 1)
- ANKRD62 (ankyrin repeat domain 62)
- AQR (aquarius intron-binding spliceosomal factor)
- ATM (ATM serine/threonine kinase)
- ATP5MC1 (ATP synthase membrane subunit c locus 1)
- BCAS4 (breast carcinoma amplified sequence 4)
- C1orf50 (chromosome 1 open reading frame 50)
- C3 (complement C3)
- CAVIN1 (caveolae associated protein 1)
- CCL5 (C-C motif chemokine ligand 5)
- CD36 (CD36 molecule (CD36 blood group))
- CEP76 (centrosomal protein 76)
- CEP78 (centrosomal protein 78)
- CEP89 (centrosomal protein 89)
- CHST6 (carbohydrate sulfotransferase 6)
- CIAO1 (cytosolic iron-sulfur assembly component 1)
- CLDN19 (claudin 19)
- CLK4 (CDC like kinase 4)
- COG7 (component of oligomeric golgi complex 7)
- COMTD1 (catechol-O-methyltransferase domain containing 1)
- CREB1 (cAMP responsive element binding protein 1)
- CYP20A1 (cytochrome P450 family 20 subfamily A member 1)
- DARS2 (aspartyl-tRNA synthetase 2, mitochondrial)
- DIP2A (DIP2 acetate--CoA ligase A)
- DIS3L (DIS3 like exosome 3'-5' exoribonuclease)
- DNAAF10 (dynein axonemal assembly factor 10)
- DNAJC10 (DnaJ heat shock protein family (Hsp40) member C10)
- DSTYK (dual serine/threonine and tyrosine protein kinase)
- EFCAB11 (EF-hand calcium binding domain 11)
- EIF4E (eukaryotic translation initiation factor 4E)
- ESR2 (estrogen receptor 2)
- FAM89A (family with sequence similarity 89 member A)
- FBXO6 (F-box protein 6)
- FIG4 (FIG4 phosphoinositide 5-phosphatase)
- FMC1 (formation of mitochondrial complex V assembly factor 1)
- FOS (Fos proto-oncogene, AP-1 transcription factor subunit)
- GALNT6 (polypeptide N-acetylgalactosaminyltransferase 6)
- GPR157 (G protein-coupled receptor 157)
- HSPA4L (heat shock protein family A (Hsp70) member 4 like)
- HSPE1-MOB4 (HSPE1-MOB4 readthrough)
- HYCC2 (hyccin PI4KA lipid kinase complex subunit 2)
- ICMT (isoprenylcysteine carboxyl methyltransferase)
- IFT38 (intraflagellar transport 38)
- IL6R (interleukin 6 receptor)
- IMPA1 (inositol monophosphatase 1)
- INTU (inturned planar cell polarity protein)
- IPO9 (importin 9)
- ISY1 (ISY1 spliceosome associated protein)
- IVD (isovaleryl-CoA dehydrogenase)
- KCNA7 (potassium voltage-gated channel subfamily A member 7)
- KCNK6 (potassium two pore domain channel subfamily K member 6)
- KCNMB1 (potassium calcium-activated channel subfamily M regulatory beta subunit 1)
- KCTD21 (potassium channel tetramerization domain containing 21)
- KPNA1 (karyopherin subunit alpha 1)
- KPNA6 (karyopherin subunit alpha 6)
- LAMP2 (lysosome associated membrane protein 2)
- LSM11 (LSM11, U7 small nuclear RNA associated)
- LSM3 (LSM3 homolog, U6 small nuclear RNA and mRNA degradation associated)
- MEAK7 (MTOR associated protein MEAK7)
- MED16 (mediator complex subunit 16)
- MINDY1 (MINDY lysine 48 deubiquitinase 1)
- MINDY2 (MINDY lysine 48 deubiquitinase 2)
- MOB4 (MOB family member 4, phocein)
- MRNIP (MRN complex interacting protein)
- MRPL52 (mitochondrial ribosomal protein L52)
- MS4A4A (membrane spanning 4-domains A4A)
- NCAPD2 (non-SMC condensin I complex subunit D2)
- NEK8 (NIMA related kinase 8)
- NINJ1 (ninjurin 1)
- NKAP (NFKB activating protein)
- NKD1 (NKD inhibitor of Wnt signaling pathway 1)
- NPFFR1 (neuropeptide FF receptor 1)
- NR2F6 (nuclear receptor subfamily 2 group F member 6)
- NT5C2 (5'-nucleotidase, cytosolic II)
- PAICS (phosphoribosylaminoimidazole carboxylase and phosphoribosylaminoimidazolesuccinocarboxamide synthase)
- PBLD (phenazine biosynthesis like protein domain containing)
- PHLDA3 (pleckstrin homology like domain family A member 3)
- PLPBP (pyridoxal phosphate binding protein)
- PRPF4 (pre-mRNA splicing tri-snRNP complex factor PRPF4)
- PSD4 (pleckstrin and Sec7 domain containing 4)
- QRFPR (pyroglutamylated RFamide peptide receptor)
- RAB11FIP4 (RAB11 family interacting protein 4)
- RAB3IP (RAB3A interacting protein)
- RBM28 (RNA binding motif protein 28)
- RBM4B (RNA binding motif protein 4B)
- RESF1 (retroelement silencing factor 1)
- RPL23 (ribosomal protein L23)
- RPL4 (ribosomal protein L4)
- SACK1D (scaffolding CK1 anchoring protein D)
- SAV1 (salvador family WW domain containing protein 1)
- SEPTIN14 (septin 14)
- SIGLEC11 (sialic acid binding Ig like lectin 11)
- SLC16A10 (solute carrier family 16 member 10)
- SLC1A5 (solute carrier family 1 member 5)
- SLC27A4 (solute carrier family 27 member 4)
- SLC35F6 (solute carrier family 35 member F6)
- SMIM14 (small integral membrane protein 14)
- SNAP47 (synaptosome associated protein 47)
- SOCS5 (suppressor of cytokine signaling 5)
- STAR (steroidogenic acute regulatory protein)
- TAOK1 (TAO kinase 1)
- THOC5 (THO complex subunit 5)
- TLK2 (tousled like kinase 2)
- TMCO1 (transmembrane and coiled-coil domains 1)
- TMEM59 (transmembrane protein 59)
- TRIM24 (tripartite motif containing 24)
- TRIM58 (tripartite motif containing 58)
- TRPM1 (transient receptor potential cation channel subfamily M member 1)
- TRUB2 (TruB pseudouridine synthase family member 2)
- TTF2 (transcription termination factor 2)
- TUBA1B (tubulin alpha 1b)
- UBE2K (ubiquitin conjugating enzyme E2 K)
- VDR (vitamin D receptor)
- XIAP (X-linked inhibitor of apoptosis)
- YIPF5 (Yip1 domain family member 5)
- ZFP14 (ZFP14 zinc finger protein)
- ZNF277 (zinc finger protein 277)
- ZNF354B (zinc finger protein 354B)
- ZNF44 (zinc finger protein 44)
- ZNF491 (zinc finger protein 491)
- ZNF514 (zinc finger protein 514)
- ZNF563 (zinc finger protein 563)
- ZNF565 (zinc finger protein 565)
- ZNF730 (zinc finger protein 730)
- ZNF865 (zinc finger protein 865)

Weak evidence from PAR-CLIP, PMID 23592263 (25):
ADORA2B, AGPAT5, ATG2A, BTF3L4, CAND1, EIF4G2, FHL2, FOXC1, GABRB1, GIGYF1, GRSF1, MAT2A, NECAB3, RABEP1, RIMOC1, RNPS1, S1PR3, SGK1, SKI, SLC16A1, SYNJ2BP, TMEM64, VCL, VPS72, ZSCAN25

Weak evidence from PAR-CLIP, PMID 24398324 (3):
BTG2, GNG5, COL23A1

Weak evidence from PAR-CLIP, PMID 26701625 (7):
ACACA, CDKN1A, NONO, SETD5, SLC25A6, SLC6A17, VKORC1L1

Weak evidence from PAR-CLIP, PMID 27292025 (22):
SLC43A2, WASF2, DUSP18, TLR10, GMEB1, PROSER3, C15orf40, TIGD2, STRIP2, SLC12A6, ARHGEF39, ZNF70, METTL2B, AGO4, HNRNPC, TXNL4A, KIF3A, ALDH6A1, SPIB, PROSER2, NQO2, TPMT
